Organism: Danio rerio
Source: miRTarBase
Content: experimentally tested microRNA to target interactions; genes are those of the organism named

Repressed targets with strong evidence (1):
- trim71 (tripartite motif containing 71, E3 ubiquitin protein ligase): Luciferase reporter assay, Other (site UGUUAAAAAAAAAUUGUCUACCUCA); PMID 17890240

microRNA: hsa-let-7a-5p
